# Coumarin
Organism: Homo sapiens

Receptors in cell-cell communication lists:
- TAS2R1 (Taste receptor type 2 member 1): listed by MetaLinksDB; metabolite binding; score 900
- TAS2R10 (Taste receptor type 2 member 10): listed by MetaLinksDB; metabolite binding; score 900
- TAS2R13 (Taste receptor type 2 member 13): listed by MetaLinksDB; metabolite binding; score 900
- TAS2R14 (Taste receptor type 2 member 14): listed by MetaLinksDB; metabolite binding; score 900
- TAS2R16 (Taste receptor type 2 member 16): listed by MetaLinksDB; metabolite binding; score 900
- TAS2R19 (Taste receptor type 2 member 19): listed by MetaLinksDB; metabolite binding; score 900
- TAS2R20 (Taste receptor type 2 member 20): listed by MetaLinksDB; metabolite binding; score 900
- TAS2R3 (Taste receptor type 2 member 3): listed by MetaLinksDB; metabolite binding; score 900
- TAS2R30 (Taste receptor type 2 member 30): listed by MetaLinksDB; metabolite binding; score 900
- TAS2R31 (Taste receptor type 2 member 31): listed by MetaLinksDB; metabolite binding; score 900
- TAS2R38 (Taste receptor type 2 member 38): listed by MetaLinksDB; metabolite binding; score 900
- TAS2R39 (Taste receptor type 2 member 39): listed by MetaLinksDB; metabolite binding; score 900
- TAS2R4 (Taste receptor type 2 member 4): listed by MetaLinksDB; metabolite binding; score 900
- TAS2R40 (Taste receptor type 2 member 40): listed by MetaLinksDB; metabolite binding; score 900
- TAS2R41 (Taste receptor type 2 member 41): listed by MetaLinksDB; metabolite binding; score 900
- TAS2R42 (Taste receptor type 2 member 42): listed by MetaLinksDB; metabolite binding; score 900
- TAS2R43 (Taste receptor type 2 member 43): listed by MetaLinksDB; metabolite binding; score 900
- TAS2R46 (Taste receptor type 2 member 46): listed by MetaLinksDB; metabolite binding; score 900
- TAS2R5 (Taste receptor type 2 member 5): listed by MetaLinksDB; metabolite binding; score 900
- TAS2R50 (Taste receptor type 2 member 50): listed by MetaLinksDB; metabolite binding; score 900
- TAS2R60 (Taste receptor type 2 member 60): listed by MetaLinksDB; metabolite binding; score 900
- TAS2R7 (Taste receptor type 2 member 7): listed by MetaLinksDB; metabolite binding; score 900
- TAS2R8 (Taste receptor type 2 member 8): listed by MetaLinksDB; metabolite binding; score 900
- TAS2R9 (Taste receptor type 2 member 9): listed by MetaLinksDB; metabolite binding; score 900